Niflumic acid
KEGG compound C13698
Also called: NFA

Properties:
* Formula: C13H9F3N2O2
* Exact mass: 282.0616
* Mol weight: 282.22

Comment:
* Same as: D08275

Cross-references:
* CAS: 4394-00-7
* PubChem: 586287
* PDB-CCD: NFL[PDBj]
* NIKKAJI: J9.623G
